Uncharacterized protein YbbN (ybbN, b0492, UniProt P77395)

Organism: Escherichia coli K-12 MG1655
General function: sulfate assimilation

Gene Ontology:
Function: cell redox homeostasis; cellular response to oxidative stress; chaperone-mediated protein folding; cytoplasm; cytosol; glycerol ether metabolic process; oxidation-reduction process; oxidoreductase activity, acting on a sulfur group of donors, disulfide as acceptor; protein disulfide oxidoreductase activity; sulfate assimilation